rhabduscin biosynthesis

Organisms with evidence: Pseudomonas aeruginosa, Xenorhabdus nematophila ATCC 19061
Source: MetaCyc
The source copy stores no step order; order and directions below are inferred from shared metabolites.

Identifier: PWY-7960
Pathway class: Insecticide Biosynthesis
Expected taxonomic range: Gammaproteobacteria

Reactions in order:
1. L-tyrosine + D-ribulose 5-phosphate => (2S)-3-(4-hydroxyphenyl)-2-isocyanopropanoate + hydroxyacetone + phosphate + formaldehyde + H2O + H+ (EC 4.1.99.24; RXN-19261)
   enzyme: L-tyrosine isonitrile synthase [Pseudomonas aeruginosa], encoded by pvcA (PA2254)
   enzyme: L-tyrosine isonitrile synthase [Xenorhabdus nematophila ATCC 19061], encoded by pvcA (XNC1_1221)
2. (2S)-3-(4-hydroxyphenyl)-2-isocyanopropanoate + 2-oxoglutarate + oxygen + H+ => 4-[(E)-2-isocyanoethenyl]phenol + succinate + 2 CO2 + H2O (EC 1.14.20.10; RXN-19266)
   enzyme: L-tyrosine isonitrile desaturase/decarboxylase [Xenorhabdus nematophila ATCC 19061], encoded by pcvB (XNC1_1222); cofactors: Fe2+
3. UDP-4-acetamido-4,6-dideoxy-α-L-galactose + 4-[(E)-2-isocyanoethenyl]phenol => rhabduscin + UDP + H+ (EC 2.4.1.-; RXN-19293)
   enzyme: rhabduscin glycosyltransferase [Xenorhabdus nematophila ATCC 19061], encoded by XNC1_1223 (D3V9Q6)

Genes (3): pvcA, pcvB, XNC1_1223
